EC 3.4.21.91: Flavivirin (BRENDA) (part 3 of 7)
Reaction: Selective hydrolysis of -Xaa-Xaa-/-Yaa- bonds in which each of the Xaa can be either Arg or Lys and Yaa can be either Ser or Ala

Bessaud, M.; Pastorino, B.A.; Peyrefitte, C.N.; Rolland, D.; Grandadam, M.; Tolou, H.J. Functional characterization of the NS2B/NS3 protease complex from seven viruses belonging to different groups inside the genus Flavivirus (2006), Virus Res., 120, 79-90.
Organisms: Bussuquara virus, Saint Louis encephalitis virus, Saint Louis encephalitis virus MSI-7, Yellow fever virus, Yellow fever virus Asibi, Zika virus, Zika virus Ar-D-41644, Dengue virus type 3, Dengue virus type 3 Sri Lanka/1266/2000, dengue virus type I, dengue virus type I D1/H/IMTSSA/98/606, Langat virus, Langat virus TP21
Protein: pol (Q6YMS4) [Dengue virus type 3, Dengue virus type 3 Sri Lanka/1266/2000]; Q91NH1 (polyprotein) [dengue virus type I, dengue virus type I D1/H/IMTSSA/98/606]; P29837 (strain TP-21) [Langat virus, Langat virus TP21]
Substrates and products: N-alpha-benzoyl-L-arginine-p-nitroanilide + H2O -> N-alpha-benzoyl-L-arginine + p-nitroaniline [Yellow fever virus, dengue virus type I, Langat virus, Zika virus, Saint Louis encephalitis virus, Bussuquara virus, Dengue virus type 3, Yellow fever virus Asibi, Dengue virus type 3 Sri Lanka/1266/2000, dengue virus type I D1/H/IMTSSA/98/606, Langat virus TP21, Zika virus Ar-D-41644, Saint Louis encephalitis virus MSI-7]; t-butyloxycarbonyl-glycyl-L-arginyl-L-arginine-4-methylcoumaryl-7-amide + H2O -> t-butyloxycarbonyl-glycyl-L-arginyl-L-arginine + 7-amino-4-methylcoumarin [Yellow fever virus, dengue virus type I, Langat virus, Zika virus, Saint Louis encephalitis virus, Bussuquara virus, Dengue virus type 3, Yellow fever virus Asibi, Dengue virus type 3 Sri Lanka/1266/2000, dengue virus type I D1/H/IMTSSA/98/606, Langat virus TP21, Zika virus Ar-D-41644, Saint Louis encephalitis virus MSI-7]; t-butyloxycarbonyl-glycyl-L-lysyl-L-arginine-4-methylcoumaryl-7-amide + H2O -> t-butyloxycarbonyl-glycyl-L-lysyl-L-arginine + 7-amino-4-methylcoumarin [Yellow fever virus, dengue virus type I, Langat virus, Zika virus, Saint Louis encephalitis virus, Bussuquara virus, Dengue virus type 3, Yellow fever virus Asibi, Dengue virus type 3 Sri Lanka/1266/2000, dengue virus type I D1/H/IMTSSA/98/606, Langat virus TP21, Zika virus Ar-D-41644, Saint Louis encephalitis virus MSI-7]
Inhibitors (-): N-alpha-benzoyl-L-arginine-p-nitroanilide causes precipitation of the recombinant protease and is therefore not appropiate for enzymatic analysis [Bussuquara virus, Dengue virus type 3, dengue virus type I, Langat virus, Saint Louis encephalitis virus, Yellow fever virus, Zika virus]; NaCl (decreases activity by more than 40% at 50 mM and more than 70% at 250 mM) [Bussuquara virus, Dengue virus type 3, dengue virus type I, Saint Louis encephalitis virus, Zika virus]; NaCl (decreases activity less than 25% at 250 mM) [Langat virus]; NaCl [Yellow fever virus]
KM: 0.181 mM for t-butyloxycarbonyl-glycyl-L-lysyl-L-arginine-4-methylcoumaryl-7-amide [Dengue virus type 3]; 0.324 mM for t-butyloxycarbonyl-glycyl-L-arginyl-L-arginine-4-methylcoumaryl-7-amide [Langat virus]; 0.415 mM for t-butyloxycarbonyl-glycyl-L-arginyl-L-arginine-4-methylcoumaryl-7-amide [Yellow fever virus]; 0.417 mM for t-butyloxycarbonyl-glycyl-L-arginyl-L-arginine-4-methylcoumaryl-7-amide [Zika virus]; 0.465 mM for t-butyloxycarbonyl-glycyl-L-arginyl-L-arginine-4-methylcoumaryl-7-amide [Saint Louis encephalitis virus]; 0.505 mM for t-butyloxycarbonyl-glycyl-L-arginyl-L-arginine-4-methylcoumaryl-7-amide [dengue virus type I]; 0.53 mM for t-butyloxycarbonyl-glycyl-L-lysyl-L-arginine-4-methylcoumaryl-7-amide [Yellow fever virus]; 0.563 mM for t-butyloxycarbonyl-glycyl-L-lysyl-L-arginine-4-methylcoumaryl-7-amide [Saint Louis encephalitis virus]; 0.65 mM for t-butyloxycarbonyl-glycyl-L-lysyl-L-arginine-4-methylcoumaryl-7-amide [Zika virus]; 1.249 mM for t-butyloxycarbonyl-glycyl-L-lysyl-L-arginine-4-methylcoumaryl-7-amide [Bussuquara virus]; 2.18 mM for t-butyloxycarbonyl-glycyl-L-arginyl-L-arginine-4-methylcoumaryl-7-amide [Bussuquara virus]; 2.7 mM for t-butyloxycarbonyl-glycyl-L-arginyl-L-arginine-4-methylcoumaryl-7-amide [Dengue virus type 3]; 3.74 mM for t-butyloxycarbonyl-glycyl-L-lysyl-L-arginine-4-methylcoumaryl-7-amide [dengue virus type I]
kcat: 0.006 s-1 for t-butyloxycarbonyl-glycyl-L-lysyl-L-arginine-4-methylcoumaryl-7-amide [Yellow fever virus]; 0.007 s-1 for t-butyloxycarbonyl-glycyl-L-arginyl-L-arginine-4-methylcoumaryl-7-amide [Langat virus]; 0.007 s-1 for t-butyloxycarbonyl-glycyl-L-lysyl-L-arginine-4-methylcoumaryl-7-amide [Dengue virus type 3]; 0.013 s-1 for t-butyloxycarbonyl-glycyl-L-arginyl-L-arginine-4-methylcoumaryl-7-amide [Zika virus]; 0.039 s-1 for t-butyloxycarbonyl-glycyl-L-lysyl-L-arginine-4-methylcoumaryl-7-amide [Bussuquara virus]; 0.044 s-1 for t-butyloxycarbonyl-glycyl-L-arginyl-L-arginine-4-methylcoumaryl-7-amide [Yellow fever virus]; 0.073 s-1 for t-butyloxycarbonyl-glycyl-L-arginyl-L-arginine-4-methylcoumaryl-7-amide [Bussuquara virus]; 0.075 s-1 for t-butyloxycarbonyl-glycyl-L-arginyl-L-arginine-4-methylcoumaryl-7-amide [Saint Louis encephalitis virus]; 0.083 s-1 for t-butyloxycarbonyl-glycyl-L-lysyl-L-arginine-4-methylcoumaryl-7-amide [Saint Louis encephalitis virus]; 0.088 s-1 for t-butyloxycarbonyl-glycyl-L-lysyl-L-arginine-4-methylcoumaryl-7-amide [Zika virus]; 0.101 s-1 for t-butyloxycarbonyl-glycyl-L-arginyl-L-arginine-4-methylcoumaryl-7-amide [dengue virus type I]; 0.153 s-1 for t-butyloxycarbonyl-glycyl-L-lysyl-L-arginine-4-methylcoumaryl-7-amide [dengue virus type I]; 0.163 s-1 for t-butyloxycarbonyl-glycyl-L-arginyl-L-arginine-4-methylcoumaryl-7-amide [Dengue virus type 3]
pH optimum: 9 [Yellow fever virus, dengue virus type I, Langat virus, Zika virus, Saint Louis encephalitis virus, Bussuquara virus, Dengue virus type 3]
pH range: 7-10.5 [Saint Louis encephalitis virus, Dengue virus type 3]; 7-10.5 (at pH 9.0 the enzyme is 5times more active than at pH 7.0, and more than 3times more active than at pH 10.5) [Yellow fever virus, dengue virus type I, Zika virus, Bussuquara virus]; 7-10.5 (is less sensitive to pH variations compared to other flaviviruses, with a reduction in the enzymatic activity lower than 50% at pH 7.0 and 10.5 compared to the maximum activity at pH 9.0) [Langat virus]
Temperature optimum: 22 °C [Yellow fever virus, Langat virus, Bussuquara virus, Dengue virus type 3]; 28 °C [Zika virus]; 37 °C [dengue virus type I, Saint Louis encephalitis virus]
Temperature range: 22-37 °C [dengue virus type I]
Cloning: deltaNS2B-NS3pro and deltaNS2B-NS3proHDA expressed as a hexahistidine-tagged protein in Escherichia coli BL21-CodonPlus(DE3)-RIL cells [Yellow fever virus, dengue virus type I, Langat virus, Zika virus, Saint Louis encephalitis virus, Bussuquara virus, Dengue virus type 3]
Purification: on Ni-NTA column [Yellow fever virus, dengue virus type I, Langat virus, Zika virus, Saint Louis encephalitis virus, Bussuquara virus, Dengue virus type 3]
Names used: NS2B/NS3 protease complex [Yellow fever virus, dengue virus type I, Langat virus, Zika virus, Saint Louis encephalitis virus, Bussuquara virus, Dengue virus type 3]

Niyomrattanakit, P.; Yahorava, S.; Mutule, I.; Mutulis, F.; Petrovska, R.; Prusis, P.; Katzenmeier, G.; Wikberg, J.E. Probing the substrate specificity of the dengue virus type 2 NS3 serine protease by using internally quenched fluorescent peptides (2006), Biochem. J., 397, 203-211.
Organisms: Dengue virus type 2
Substrates and products: Abz-AAGRK-SLTLnY-amide + H2O -> Abz-AAGRK + SLTLnY-amide; Abz-AAGRKSLTL-3-nitrotyrosine-amide + H2O -> Abz-AAGRK + SLTL-3-nitrotyrosine-amide; Abz-AGRK-SLTnY-amide + H2O -> Abz-AGRK + SLTnY-amide; Abz-AGRK-SnY-amide + H2O -> Abz-AGRK + Ser-(3-nitro)Tyr-amide; Abz-AGRKGTGN-3-nitrotyrosine-amide + H2O -> Abz-AGRKGTGN + 3-nitrotyrosine-amide (the poorest substrate); Abz-AGRKGTGNnY-amide + H2O -> Abz-AGRK + GTGNnY-amide; Abz-AGRKS-3-nitrotyrosine-amide + H2O -> Abz-AGRKS + 3-nitrotyrosine-amide; Abz-AGRKSLT-3-nitrotyrosine-amide + H2O -> Abz-AGRK + SLT-3-nitrotyrosine-amide; Abz-ARRK-SLTLnY-amide + H2O -> Abz-ARRK + SLTLnY-amide; Abz-ARRKSLTL-3-nitrotyrosine-amide + H2O -> Abz-ARRK + SLTL-3-nitrotyrosine-amide; Abz-FAAGRK-SLTLnY-amide + H2O -> Abz-FAAGRK + SLTLnY-amide; Abz-FAAGRKSLTL-3-nitrotyrosine-amide + H2O -> Abz-FAAGRK + SLTL-3-nitrotyrosine-amide; Abz-GRK-SLTLnY-amide + H2O -> Abz-GRK + SLTLnY-amide; Abz-GRK-SnY-amide + H2O -> Abz-GRK + Ser-(3-nitro)Tyr-amide; Abz-GRKS-3-nitrotyrosine-amide + H2O -> Abz-GRK + S-3-nitrotyrosine-amide; Abz-GRKSLTL-3-nitrotyrosine-amide + H2O -> Abz-GRK + SLTL-3-nitrotyrosine-amide; Abz-KKQR-AGVLnY-amide + H2O -> Abz-KKQR + AGVLnY-amide (high degree of cleavage efficiency, based on the NS2B/NS3 polyprotein cleavage site); Abz-KKQR-SAGMnY-amide + H2O -> Abz-KKQR + SAGMnY-amide; Abz-KKQRAGVL-3-nitrotyrosine-amide + H2O -> Abz-KKQR + AGVL-3-nitrotyrosine-amide (is based on the NS2B/NS3 polyprotein cleavage site, shows high degree of cleavage efficiency); Abz-KKQRSAGM-3-nitrotyrosine-amide + H2O -> Abz-KKQR + SAGM-3-nitrotyrosine-amide (substrates containing the capsid protein prime side sequence SAGM are efficiently hydrolysed); Abz-NRRRR-SAGMnYamide + H2O -> ?; Abz-NRRRRSAGM-3-nitrotyrosine-amide + H2O -> Abz-NRRRR + SAGM-3-nitrotyrosine-amide; Abz-RK-SLTLnY-amide + H2O -> Abz-RK + SLTLnY-amide; Abz-RK-SnY-amide + H2O -> Abz-RK + SnY-amide; Abz-RKS-3-nitrotyrosine-amide + H2O -> Abz-RK + S-3-nitrotyrosine-amide; Abz-RKSLTL-3-nitrotyrosine-amide + H2O -> Abz-RK + SLTL-3-nitrotyrosine-amide; Abz-RRRR-3-nitrotyrosine-amide + H2O -> Abz-RRRR + 3-nitrotyrosine-amide (marginal activity); Abz-RRRR-nY-amide + H2O -> Abz-RRRR + 3-nitro-L-tyrosine amide; Abz-RRRR-SAGMnY-amide + H2O -> Abz-RRRR + SAGMnY-amide; Abz-RRRR-SAGnY-amide + H2O -> Abz-RRRR + SAGnY-amide (efficient substrate of the NS3 protease, based on the Dengue virus capsid protein processing site); Abz-RRRR-SLTLnY-amide + H2O -> Abz-RRRR + SLTLnY-amide; Abz-RRRR-SnY-amide + H2O -> Abz-RRRR + Ser-(3-nitro)Tyr-amide; Abz-RRRRS-3-nitrotyrosine-amide + H2O -> Abz-RRRR + S-3-nitrotyrosine-amide; Abz-RRRRSAG-3-nitrotyrosine-amide + H2O -> Abz-RRRR + SAG-3-nitrotyrosine-amide (most efficiently hydrolysed substrate, which contains the tetrabasic non-prime side sequence RRRR of the dengue virus capsid protein); Abz-RRRRSAGM-3-nitrotyrosine-amide + H2O -> Abz-RRRR + SAGM-3-nitrotyrosine-amide; Abz-RRRRSLTL-3-nitrotyrosineamide + H2O -> Abz-RRRR + SLTL-3-nitrotyrosineamide; Abz-SKKR-AGVLnY-amide + H2O -> Abz-SKKR + AGVLnY-amide; Abz-SKKR-SAGMnY-amide + H2O -> Abz-SKKR + SAGMnY-amide; Abz-SKKRAGVL-3-nitrotyrosine-amide + H2O -> Abz-SKKR + AGVL-3-nitrotyrosine-amide; Abz-SKKRSAGM-3-nitrotyrosine-amide + H2O -> Abz-SKKR + SAGM-3-nitrotyrosine-amide; preferred substrate size for the dengue virus NS3 protease encompasses the residues from P4 to P3'. The presence of basic residues at the P3 and P4 positions significantly promotes reactivity. Serine is the preferred P1' residue; preferred substrate size for the Dengue virus NS3 protease encompasses the residues from P4 to P3'. Serine is the preferred P1' residue
Activators (+): presence of basic residues at the P3 and P4 positions significantly promotes reactivity
KM: 0.0045 mM for Abz-RRRRSAG-3-nitrotyrosine-amide; 0.0045 mM for Abz-RRRRSAGnY-amide; 0.089 mM for Abz-KKQRAGVL-3-nitrotyrosine-amide
kcat: 0.001 s-1 for Abz-AGRKS-3-nitrotyrosine-amide; 0.001 s-1 for Abz-AGRK-SnY-amide; 0.0045 s-1 for Abz-SKKRAGVL-3-nitrotyrosine-amide; 0.0045 s-1 for Abz-SKKR-AGVLnY-amide; 0.005 s-1 for Abz-AGRKSLT-3-nitrotyrosine-amide; 0.005 s-1 for Abz-AGRK-SLTnY-amide; 0.045 s-1 for Abz-SKKRSAGM-3-nitrotyrosine-amide; 0.045 s-1 for Abz-SKKR-SAGMnY-amide; 0.0967 s-1 for Abz-KKQRAGVL-3-nitrotyrosine-amide; 0.0967 s-1 for Abz-KKQR-SAGMnY-amide
Cloning: NS2B(H)-NS3pro expressed in Escherichia coli; NS2B(H)NS3pro expressed in Escherichia coli
Names used: dengue virus non-structural protein 3; non-structural protein 3 serine protease; NS3 serine protease

Kiat, T.S.; Pippen, R.; Yusof, R.; Ibrahim, H.; Khalid, N.; Rahman, N.A. Inhibitory activity of cyclohexenyl chalcone derivatives and flavonoids of fingerroot, Boesenbergia rotunda (L.), towards dengue-2 virus NS3 protease (2006), Bioorg. Med. Chem. Lett., 16, 3337-3340.
Organisms: Dengue virus type 2
Substrates and products: Ac-Thr-Arg-Arg-7-amido-4-methylcoumarin + H2O -> Ac-Thr-Arg-Arg + 7-amino-4-methylcoumarin; Boc-Gly-Arg-Arg-7-amido-4-methylcoumarin + H2O -> Boc-Gly-Arg-Arg + 7-amino-4-methylcoumarin
Inhibitors (-): 4-hydroxypanduratin A (cyclohexenyl chalcone derivative, competetive inhibitor, compound from Boesenbergia rotunda (L.) Mansf. Kulturpfl.); alpinetin (compound from Boesenbergia rotunda (L.) Mansf. Kulturpfl.); cardamonin (chalcone, non-competetive inhibitor, compound from Boesenbergia rotunda (L.) Mansf. Kulturpfl.); panduratin A (cyclohexenyl chalcone derivative, competetive inhibitor, compound from Boesenbergia rotunda (L.) Mansf. Kulturpfl.); pinocembrin (compound from Boesenbergia rotunda (L.) Mansf. Kulturpfl.); pinostrobin (flavanone, non-competetive inhibitor, compound from Boesenbergia rotunda (L.) Mansf. Kulturpfl.)
Ki: 0.021 mM for 4-hydroxypanduratin A; 0.025 mM for panduratin A; 0.345 mM for pinostrobin; 0.377 mM for cardamonin
Names used: NS2B/NS3 protease; NS3 protease

Yin, Z.; Patel, S.J.; Wang, W.; Wang, G.; Chan, W.; Rao, K.R.; Alam, J.; Jeyaraj, D.A.; Ngew, X.; Patel, V.; Beer, D.; Lim, S.P.; Vasudevan, S.G.; Keller, T.H. Peptide inhibitors of dengue virus NS3 protease. Part 1: Warhead (2006), Bioorg. Med. Chem. Lett., 16, 36-39.
Organisms: Dengue virus
Inhibitors (-): Bz-Nle-Lys-Arg-Arg(OH)-CONH-Bn; Bz-Nle-Lys-Arg-Arg-B(OH)2; Bz-Nle-Lys-Arg-Arg-benzoxazole; Bz-Nle-Lys-Arg-Arg-CF3; Bz-Nle-Lys-Arg-Arg-H; Bz-Nle-Lys-Arg-Arg-NH2; Bz-Nle-Lys-Arg-Arg-NHSO2CF3; Bz-Nle-Lys-Arg-Arg-OH; Bz-Nle-Lys-Arg-Arg-thiazole; Bz-Nle-Lys-Thr-Arg-H; Bz-Nle-Lys-Thr-Arg-NH2; Bz-Nle-Lys-Thr-Arg-OH; cleavage products and their analogs do not appreciably inhibit the Dengue NS3 protease. Inhibitors with electrophilic warheads, such as aldehyde, trifluoromethyl ketone, and boronic acid, are needed to see effective inhibition of the enzyme activity. Among warheads, tetrapeptide boronic acid has the highest affinity
Ki: 0.000043 mM for Bz-Nle-Lys-Arg-Arg-B(OH)2; 0.00085 mM for Bz-Nle-Lys-Arg-Arg-CF3; 0.0058 mM for Bz-Nle-Lys-Arg-Arg-H; 0.0428 mM for Bz-Nle-Lys-Arg-Arg-thiazole; 0.0829 mM for Bz-Nle-Lys-Arg-Arg-benzoxazole; 0.1275 mM for Bz-Nle-Lys-Arg-Arg-NH2; 0.178 mM for Bz-Nle-Lys-Arg-Arg(OH)-CONH-Bn; 0.5 mM for Bz-Nle-Lys-Thr-Arg-OH; 0.5 mM for Bz-Nle-Lys-Arg-Arg-OH; 0.5 mM for Bz-Nle-Lys-Thr-Arg-NH2; 0.5 mM for Bz-Nle-Lys-Arg-Arg-NHSO2CF3; 0.5 mM for Bz-Nle-Lys-Thr-Arg-H
Names used: NS3 protease

Yin, Z.; Patel, S.J.; Wang, W.; Chan, W.; Ranga Rao, K.R.; Wang, G.; Ngew, X.; Patel, V.; Beer, D.; Knox, J.E.; Ma, N.L.; Ehrhardt, C.; Lim, S.P.; Vasudevan, S.G.; Keller, T.H. Peptide inhibitors of dengue virus NS3 protease. Part 2: SAR study of tetrapeptide aldehyde inhibitors (2006), Bioorg. Med. Chem. Lett., 16, 40-43.
Organisms: Dengue virus
Inhibitors (-): Bz-Ala-Lys-Arg-Arg-H; Bz-Arg-Arg-H; Bz-D-Nle-Lys-Arg-Arg-H; Bz-Lys-Arg-Arg-H; Bz-N-Me-Nle-Lys-Arg-Arg-H; Bz-Nle-Ala-Arg-Arg-H; Bz-Nle-D-Lys-Arg-Arg-H; Bz-Nle-Lys-Ala-Arg-H; Bz-Nle-Lys-Arg-(p-Cl)Phe-H; Bz-Nle-Lys-Arg-(p-CN)Phe-H; Bz-Nle-Lys-Arg-(p-guanidinyl)Phe-H; Bz-Nle-Lys-Arg-(p-Me)Phe-H; Bz-Nle-Lys-Arg-(p-Ph)Phe-H; Bz-Nle-Lys-Arg-Ala-H; Bz-Nle-Lys-Arg-Arg-H; Bz-Nle-Lys-Arg-D-Arg-H; Bz-Nle-Lys-Arg-homoPhe-H; Bz-Nle-Lys-Arg-Lys-H; Bz-Nle-Lys-Arg-Phe-H; Bz-Nle-Lys-Arg-Phg-H; Bz-Nle-Lys-Arg-Trp-H; Bz-Nle-Lys-D-Arg-Arg-H; Bz-Nle-Lys-Lys-Arg-H; Bz-Nle-Lys-N-Me-Arg-Arg-H; Bz-Nle-Lys-Phe-Arg-H; Bz-Nle-Lys-Pro-Arg-H; Bz-Nle-N-Me-Lys-Arg-Arg-H; Bz-Nle-Phe-Arg-Arg-H; Bz-Nle-Pro-Arg-Arg-H; Bz-Phe-Lys-Arg-Arg-H; P2 Arg residue is more important for enzyme interactions than P1 Arg. Tri- and dipeptide aldehyde inhibitors afford low micromolar activity
Ki: 0.0015 mM for Bz-Lys-Arg-Arg-H; 0.0028 mM for Bz-Nle-Lys-Arg-(p-guanidinyl)Phe-H; 0.0053 mM for Bz-Ala-Lys-Arg-Arg-H; 0.0058 mM for Bz-Nle-Lys-Arg-Arg-H; 0.006 mM for Bz-Nle-Lys-Arg-(p-Me)Phe-H; 0.0068 mM for Bz-Phe-Lys-Arg-Arg-H; 0.0075 mM for Bz-Nle-Lys-Arg-Trp-H; 0.0094 mM for Bz-D-Nle-Lys-Arg-Arg-H; 0.0116 mM for Bz-Nle-Lys-Arg-(p-Ph)Phe-H; 0.012 mM for Bz-Arg-Arg-H; 0.0158 mM for Bz-Nle-Phe-Arg-Arg-H; 0.0159 mM for Bz-Nle-Lys-Arg-Phe-H; 0.0186 mM for Bz-Nle-Lys-Arg-(p-CN)Phe-H; 0.0205 mM for Bz-Nle-Lys-Arg-Lys-H; 0.0221 mM for Bz-Nle-Ala-Arg-Arg-H; 0.0286 mM for Bz-Nle-D-Lys-Arg-Arg-H; 0.033 mM for Bz-Nle-Lys-Arg-Phg-H; 0.0407 mM for Bz-Nle-Lys-Phe-Arg-H; 0.0413 mM for Bz-Nle-Lys-Lys-Arg-H; 0.0437 mM for Bz-N-Me-Nle-Lys-Arg-Arg-H; 0.0474 mM for Bz-Nle-Lys-N-Me-Arg-Arg-H; 0.051 mM for Bz-Nle-Lys-Arg-D-Arg-H; 0.0614 mM for Bz-Nle-Pro-Arg-Arg-H; 0.109 mM for Bz-Nle-Lys-Pro-Arg-H; 0.1133 mM for Bz-Nle-N-Me-Lys-Arg-Arg-H; 0.115 mM for Bz-Nle-Lys-D-Arg-Arg-H; 0.138 mM for Bz-Nle-Lys-Arg-(p-Cl)Phe-H; 0.193 mM for Bz-Nle-Lys-Arg-Ala-H; 0.5 mM for Bz-Nle-Lys-Ala-Arg-H; 0.5 mM for Bz-Nle-Lys-Arg-homoPhe-H
Names used: NS3 protease

Schrauf, S.; Schlick, P.; Skern, T.; Mandl, C.W. Functional analysis of potential carboxy-terminal cleavage sites of tick-borne encephalitis virus capsid protein (2008), J. Virol., 82, 2218-2229.
Organisms: Flavivirus sp.
Substrates and products: protein C of tick-borne encephalitis virus + H2O -> ? (the protein contains two amino acid sequence motifs within the carboxy-terminal region that match the canonical NS2B/3 recognition site. The downstream site is necessary and sufficient for efficient cleavage and virion assembly. In contrast, the upstream site is dispensable and placed in a structural context that renders it largely inaccessible to the viral protease. The NS2B/3 protease predominantly uses the downstream cleavage motif R95-R96-S97 for cleavage)
Localisation: membrane
Names used: NS2B/3 protease

Shiryaev, S.A.; Radichev, I.A.; Ratnikov, B.I.; Aleshin, A.E.; Gawlik, K.; Stec, B.; Frisch, C.; Knappik, A.; Strongin, A.Y. Isolation and characterization of selective and potent human Fab inhibitors directed to the active-site region of the two-component NS2B-NS3 proteinase of West Nile virus (2010), Biochem. J., 427, 369-376.
Organisms: West Nile virus, West Nile virus NY99
Substrates and products: L-pGlu-L-Arg-L-Thr-L-Lys-L-Arg-7-amido-4-methylcoumarin + H2O -> L-pGlu-L-Arg-L-Thr-L-Lys-L-Arg + 7-amino-4-methylcoumarin [West Nile virus, West Nile virus NY99]
Inhibitors (-): antibody D05320 [West Nile virus]; antibody D05321 [West Nile virus]; antibody D05322 [West Nile virus]; antibody D05323 [West Nile virus]; antibody D05444 [West Nile virus]; antibody D05445 [West Nile virus]; antibody D05446 [West Nile virus]; Aprotinin [West Nile virus]
Ki: 0.00002 mM for Aprotinin (wild type enzyme, in 20 mM Tris/HCl buffer, pH 8.0, at 22°C) [West Nile virus]; 0.000031 mM for antibody D05323 (wild type enzyme, in 20 mM Tris/HCl buffer, pH 8.0, at 22°C) [West Nile virus]; 0.000035 mM for antibody D05445 (wild type enzyme, in 20 mM Tris/HCl buffer, pH 8.0, at 22°C) [West Nile virus]; 0.000058 mM for antibody D05444 (wild type enzyme, in 20 mM Tris/HCl buffer, pH 8.0, at 22°C) [West Nile virus]; 0.00017 mM for antibody D05322 (wild type enzyme, in 20 mM Tris/HCl buffer, pH 8.0, at 22°C) [West Nile virus]; 0.000264 mM for antibody D05320 (wild type enzyme, in 20 mM Tris/HCl buffer, pH 8.0, at 22°C) [West Nile virus]; 0.000288 mM for antibody D05446 (wild type enzyme, in 20 mM Tris/HCl buffer, pH 8.0, at 22°C) [West Nile virus]; 0.0004 mM for antibody D05321 (wild type enzyme, in 20 mM Tris/HCl buffer, pH 8.0, at 22°C) [West Nile virus]
KM: 0.0013 mM for L-pGlu-L-Arg-L-Thr-L-Lys-L-Arg-7-amido-4-methylcoumarin (mutant enzyme T52V, in 20 mM Tris/HCl buffer, pH 8.0, at 22°C) [West Nile virus]; 0.0588 mM for L-pGlu-L-Arg-L-Thr-L-Lys-L-Arg-7-amido-4-methylcoumarin (mutant enzyme K48A, in 20 mM Tris/HCl buffer, pH 8.0, at 22°C) [West Nile virus]; 0.071 mM for L-pGlu-L-Arg-L-Thr-L-Lys-L-Arg-7-amido-4-methylcoumarin (wild type enzyme, in 20 mM Tris/HCl buffer, pH 8.0, at 22°C) [West Nile virus]; 0.089 mM for L-pGlu-L-Arg-L-Thr-L-Lys-L-Arg-7-amido-4-methylcoumarin (mutant enzyme R76L, in 20 mM Tris/HCl buffer, pH 8.0, at 22°C) [West Nile virus]
kcat: 0.013 s-1 for L-pGlu-L-Arg-L-Thr-L-Lys-L-Arg-7-amido-4-methylcoumarin (mutant enzyme T52V, in 20 mM Tris/HCl buffer, pH 8.0, at 22°C) [West Nile virus]; 5.25 s-1 for L-pGlu-L-Arg-L-Thr-L-Lys-L-Arg-7-amido-4-methylcoumarin (mutant enzyme K48A, in 20 mM Tris/HCl buffer, pH 8.0, at 22°C) [West Nile virus]; 6.3 s-1 for L-pGlu-L-Arg-L-Thr-L-Lys-L-Arg-7-amido-4-methylcoumarin (wild type enzyme, in 20 mM Tris/HCl buffer, pH 8.0, at 22°C) [West Nile virus]; 7.3 s-1 for L-pGlu-L-Arg-L-Thr-L-Lys-L-Arg-7-amido-4-methylcoumarin (mutant enzyme R76L, in 20 mM Tris/HCl buffer, pH 8.0, at 22°C) [West Nile virus]
kcat/KM: 82 mM-1 s-1 for L-pGlu-L-Arg-L-Thr-L-Lys-L-Arg-7-amido-4-methylcoumarin (mutant enzyme R76L, in 20 mM Tris/HCl buffer, pH 8.0, at 22°C) [West Nile virus]; 88 mM-1 s-1 for L-pGlu-L-Arg-L-Thr-L-Lys-L-Arg-7-amido-4-methylcoumarin (wild type enzyme, in 20 mM Tris/HCl buffer, pH 8.0, at 22°C) [West Nile virus]; 89.3 mM-1 s-1 for L-pGlu-L-Arg-L-Thr-L-Lys-L-Arg-7-amido-4-methylcoumarin (mutant enzyme K48A, in 20 mM Tris/HCl buffer, pH 8.0, at 22°C) [West Nile virus]; 100 mM-1 s-1 for L-pGlu-L-Arg-L-Thr-L-Lys-L-Arg-7-amido-4-methylcoumarin (mutant enzyme T52V, in 20 mM Tris/HCl buffer, pH 8.0, at 22°C) [West Nile virus]
Variants: G22S (no activity) [West Nile virus]; H51A (no activity) [West Nile virus]; K48A (the mutant displays slightly increased catalytic efficiency compared to the wild type enzyme) [West Nile virus]; R76L (the mutant displays reduced catalytic efficiency compared to the wild type enzyme) [West Nile virus]; T52V (the mutant displays increased catalytic efficiency compared to the wild type enzyme) [West Nile virus]
Cloning: expressed in Escherichia coli CodonPlus (DE3)-RIPL cells [West Nile virus]
Purification: HiTrap Co2+-chelating column chromatography, gel filtration [West Nile virus]
Names used: NS2B-NS3 proteinase [West Nile virus]

Sidique, S.; Shiryaev, S.A.; Ratnikov, B.I.; Herath, A.; Su, Y.; Strongin, A.Y.; Cosford, N.D. Structure-activity relationship and improved hydrolytic stability of pyrazole derivatives that are allosteric inhibitors of West Nile Virus NS2B-NS3 proteinase (2009), Bioorg. Med. Chem. Lett., 19, 5773-5777.
Organisms: West Nile virus
Substrates and products: pyroglutamic acid-L-Arg-L-Thr-L-Lys-L-Arg-7-amido-4-methylcoumarin + H2O -> pyroglutamic acid-L-Arg-L-Thr-L-Lys-L-Arg + 7-amino-4-methylcoumarin
Inhibitors (-): 1-(2,6-difluorophenyl)-2-[1-(4-methoxybenzyl)-3-methyl-1H-pyrazol-5-yl]ethanol; 1-(2,6-difluorophenyl)-2-[1-(4-methoxybenzyl)-3-methyl-1H-pyrazol-5-yl]ethanone; 1-(2-fluorophenyl)-2-[1-(4-methoxybenzyl)-3-methyl-1H-pyrazol-5-yl]ethanone; 1-(4-methoxybenzyl)-3-methyl-1H-pyrazol-5-yl 2,6-difluoro-3-methylbenzoate; 1-(4-methoxybenzyl)-3-methyl-1H-pyrazol-5-yl 2,6-difluorobenzoate; 1-(4-methoxybenzyl)-3-methyl-1H-pyrazol-5-yl benzoate; 1-benzyl-3-methyl-1H-pyrazol-5-yl 2,6-difluoro-3-methylbenzoate; 1-benzyl-3-methyl-1H-pyrazol-5-yl 2,6-difluorobenzoate; 2-[1-(4-methoxybenzyl)-3-methyl-1H-pyrazol-5-yl]-1-phenylethanol; 2-[1-(4-methoxybenzyl)-3-methyl-1H-pyrazol-5-yl]-1-phenylethanone; 5-amino-1-[(4-methoxyphenyl)sulfonyl]-1H-pyrazol-3-yl 2,3,4-trifluorobenzoate; 5-amino-1-[(4-methoxyphenyl)sulfonyl]-1H-pyrazol-3-yl 2,3,5,6-tetrafluoro-4-methylbenzoate; 5-amino-1-[(4-methoxyphenyl)sulfonyl]-1H-pyrazol-3-yl 2,3,6-trifluorobenzoate; 5-amino-1-[(4-methoxyphenyl)sulfonyl]-1H-pyrazol-3-yl 2,4,5-trifluorobenzoate; 5-amino-1-[(4-methoxyphenyl)sulfonyl]-1H-pyrazol-3-yl 2,4,6-trifluorobenzoate; 5-amino-1-[(4-methoxyphenyl)sulfonyl]-1H-pyrazol-3-yl 2,4-difluorobenzoate; 5-amino-1-[(4-methoxyphenyl)sulfonyl]-1H-pyrazol-3-yl 2,5-difluorobenzoate; 5-amino-1-[(4-methoxyphenyl)sulfonyl]-1H-pyrazol-3-yl 2,6-dichlorobenzoate; 5-amino-1-[(4-methoxyphenyl)sulfonyl]-1H-pyrazol-3-yl 2,6-difluoro-3-methylbenzoate; 5-amino-1-[(4-methoxyphenyl)sulfonyl]-1H-pyrazol-3-yl 2,6-difluorobenzoate; 5-amino-1-[(4-methoxyphenyl)sulfonyl]-1H-pyrazol-3-yl 2-ethoxybenzoate; 5-amino-1-[(4-methoxyphenyl)sulfonyl]-1H-pyrazol-3-yl 2-fluoro-3-(trifluoromethyl)benzoate; 5-amino-1-[(4-methoxyphenyl)sulfonyl]-1H-pyrazol-3-yl 2-methylbenzoate; 5-amino-1-[(4-methoxyphenyl)sulfonyl]-1H-pyrazol-3-yl 2-nitrobenzoate; 5-amino-1-[(4-methoxyphenyl)sulfonyl]-1H-pyrazol-3-yl 3-chlorothiophene-2-carboxylate; 5-amino-1-[(4-methoxyphenyl)sulfonyl]-1H-pyrazol-3-yl thiophene-3-carboxylate; 5-[(E)-2-(2,6-difluorophenyl)ethenyl]-1-(4-methoxybenzyl)-3-methyl-1H-pyrazole; SID-3717586; SID-4245669; SID-852843
IC50: 0.000105 mM for SID-852843 (in 10 mM Tris-HCl buffer, pH 8.0, containing 20% (v/v) glycerol and 0.005% Brij 35); 0.00011 mM for SID-4245669 (in 10 mM Tris-HCl buffer, pH 8.0, containing 20% (v/v) glycerol and 0.005% Brij 35); 0.00031 mM for 5-amino-1-[(4-methoxyphenyl)sulfonyl]-1H-pyrazol-3-yl 2,6-difluorobenzoate (in 10 mM Tris-HCl buffer, pH 8.0, containing 20% (v/v) glycerol and 0.005% Brij 35); 0.00097 mM for 5-amino-1-[(4-methoxyphenyl)sulfonyl]-1H-pyrazol-3-yl 2,3,6-trifluorobenzoate (in 10 mM Tris-HCl buffer, pH 8.0, containing 20% (v/v) glycerol and 0.005% Brij 35); 0.00122 mM for 5-amino-1-[(4-methoxyphenyl)sulfonyl]-1H-pyrazol-3-yl 3-chlorothiophene-2-carboxylate (in 10 mM Tris-HCl buffer, pH 8.0, containing 20% (v/v) glycerol and 0.005% Brij 35); 0.001353 mM for SID-3717586 (in 10 mM Tris-HCl buffer, pH 8.0, containing 20% (v/v) glycerol and 0.005% Brij 35); 0.00183 mM for 5-amino-1-[(4-methoxyphenyl)sulfonyl]-1H-pyrazol-3-yl 2,4,6-trifluorobenzoate (in 10 mM Tris-HCl buffer, pH 8.0, containing 20% (v/v) glycerol and 0.005% Brij 35); 0.00196 mM for 5-amino-1-[(4-methoxyphenyl)sulfonyl]-1H-pyrazol-3-yl 2,4-difluorobenzoate (in 10 mM Tris-HCl buffer, pH 8.0, containing 20% (v/v) glycerol and 0.005% Brij 35); 0.00355 mM for 5-amino-1-[(4-methoxyphenyl)sulfonyl]-1H-pyrazol-3-yl 2-methylbenzoate (in 10 mM Tris-HCl buffer, pH 8.0, containing 20% (v/v) glycerol and 0.005% Brij 35); 0.00403 mM for 1-(4-methoxybenzyl)-3-methyl-1H-pyrazol-5-yl benzoate (in 10 mM Tris-HCl buffer, pH 8.0, containing 20% (v/v) glycerol and 0.005% Brij 35); 0.00428 mM for 5-amino-1-[(4-methoxyphenyl)sulfonyl]-1H-pyrazol-3-yl 2,6-difluoro-3-methylbenzoate (in 10 mM Tris-HCl buffer, pH 8.0, containing 20% (v/v) glycerol and 0.005% Brij 35); 0.0049 mM for 5-amino-1-[(4-methoxyphenyl)sulfonyl]-1H-pyrazol-3-yl 2,5-difluorobenzoate (in 10 mM Tris-HCl buffer, pH 8.0, containing 20% (v/v) glycerol and 0.005% Brij 35); 0.005 mM for 5-amino-1-[(4-methoxyphenyl)sulfonyl]-1H-pyrazol-3-yl thiophene-3-carboxylate (in 10 mM Tris-HCl buffer, pH 8.0, containing 20% (v/v) glycerol and 0.005% Brij 35); 0.00804 mM for 1-benzyl-3-methyl-1H-pyrazol-5-yl 2,6-difluorobenzoate (in 10 mM Tris-HCl buffer, pH 8.0, containing 20% (v/v) glycerol and 0.005% Brij 35); 0.00871 mM for 1-(4-methoxybenzyl)-3-methyl-1H-pyrazol-5-yl 2,6-difluorobenzoate (in 10 mM Tris-HCl buffer, pH 8.0, containing 20% (v/v) glycerol and 0.005% Brij 35); 0.00926 mM for 1-(4-methoxybenzyl)-3-methyl-1H-pyrazol-5-yl 2,6-difluoro-3-methylbenzoate (in 10 mM Tris-HCl buffer, pH 8.0, containing 20% (v/v) glycerol and 0.005% Brij 35); 0.00943 mM for 1-benzyl-3-methyl-1H-pyrazol-5-yl 2,6-difluoro-3-methylbenzoate (in 10 mM Tris-HCl buffer, pH 8.0, containing 20% (v/v) glycerol and 0.005% Brij 35); 0.01069 mM for 5-amino-1-[(4-methoxyphenyl)sulfonyl]-1H-pyrazol-3-yl 2,3,5,6-tetrafluoro-4-methylbenzoate (in 10 mM Tris-HCl buffer, pH 8.0, containing 20% (v/v) glycerol and 0.005% Brij 35); 0.01192 mM for 5-amino-1-[(4-methoxyphenyl)sulfonyl]-1H-pyrazol-3-yl 2,3,4-trifluorobenzoate (in 10 mM Tris-HCl buffer, pH 8.0, containing 20% (v/v) glycerol and 0.005% Brij 35); 0.0138 mM for 5-[(E)-2-(2,6-difluorophenyl)ethenyl]-1-(4-methoxybenzyl)-3-methyl-1H-pyrazole (in 10 mM Tris-HCl buffer, pH 8.0, containing 20% (v/v) glycerol and 0.005% Brij 35); 0.0239 mM for 1-(2,6-difluorophenyl)-2-[1-(4-methoxybenzyl)-3-methyl-1H-pyrazol-5-yl]ethanone (in 10 mM Tris-HCl buffer, pH 8.0, containing 20% (v/v) glycerol and 0.005% Brij 35); 0.02618 mM for 5-amino-1-[(4-methoxyphenyl)sulfonyl]-1H-pyrazol-3-yl 2,4,5-trifluorobenzoate (in 10 mM Tris-HCl buffer, pH 8.0, containing 20% (v/v) glycerol and 0.005% Brij 35); 0.0388 mM for 1-(2-fluorophenyl)-2-[1-(4-methoxybenzyl)-3-methyl-1H-pyrazol-5-yl]ethanone (in 10 mM Tris-HCl buffer, pH 8.0, containing 20% (v/v) glycerol and 0.005% Brij 35); 0.04549 mM for 5-amino-1-[(4-methoxyphenyl)sulfonyl]-1H-pyrazol-3-yl 2-fluoro-3-(trifluoromethyl)benzoate (in 10 mM Tris-HCl buffer, pH 8.0, containing 20% (v/v) glycerol and 0.005% Brij 35)
IC50: 0.1 mM for 5-amino-1-[(4-methoxyphenyl)sulfonyl]-1H-pyrazol-3-yl 2,6-dichlorobenzoate (IC50 above 0.1 mM, in 10 mM Tris-HCl buffer, pH 8.0, containing 20% (v/v) glycerol and 0.005% Brij 35); 0.1 mM for 5-amino-1-[(4-methoxyphenyl)sulfonyl]-1H-pyrazol-3-yl 2-nitrobenzoate (IC50 above 0.1 mM, in 10 mM Tris-HCl buffer, pH 8.0, containing 20% (v/v) glycerol and 0.005% Brij 35); 0.1 mM for 5-amino-1-[(4-methoxyphenyl)sulfonyl]-1H-pyrazol-3-yl 2-ethoxybenzoate (IC50 above 0.1 mM, in 10 mM Tris-HCl buffer, pH 8.0, containing 20% (v/v) glycerol and 0.005% Brij 35); 0.1 mM for 1-(2,6-difluorophenyl)-2-[1-(4-methoxybenzyl)-3-methyl-1H-pyrazol-5-yl]ethanol (IC50 above 0.1 mM, in 10 mM Tris-HCl buffer, pH 8.0, containing 20% (v/v) glycerol and 0.005% Brij 35); 0.1 mM for 2-[1-(4-methoxybenzyl)-3-methyl-1H-pyrazol-5-yl]-1-phenylethanol (IC50 above 0.1 mM, in 10 mM Tris-HCl buffer, pH 8.0, containing 20% (v/v) glycerol and 0.005% Brij 35); 0.1 mM for 2-[1-(4-methoxybenzyl)-3-methyl-1H-pyrazol-5-yl]-1-phenylethanone (IC50 above 0.1 mM, in 10 mM Tris-HCl buffer, pH 8.0, containing 20% (v/v) glycerol and 0.005% Brij 35)
Names used: NS2B-NS3 protease

Schueller, A.; Yin, Z.; Brian Chia, C.S.; Doan, D.N.; Kim, H.K.; Shang, L.; Loh, T.P.; Hill, J.; Vasudevan, S.G. Tripeptide inhibitors of dengue and West Nile virus NS2B-NS3 protease (2011), Antiviral Res., 92, 96-101.
Organisms: Dengue virus, West Nile virus
Substrates and products: benzoyl-Nle-Lys-Arg-Arg-4-methylcoumarin 7-amide + H2O -> benzoyl-Nle-Lys-Arg-Arg + 7-amino-4-methylcoumarin [Dengue virus, West Nile virus]
Inhibitors (-): 2-naphthoyl-Lys-Arg-Arg [Dengue virus, West Nile virus]; 4-aminobenzoyl-Lys-Arg-Arg [Dengue virus, West Nile virus]; 4-aminobenzoyl-Lys-Lys-Arg [Dengue virus, West Nile virus]; 4-aminophenylacetyl-Lys-Arg-Arg [Dengue virus, West Nile virus]; 4-phenylphenylacetyl-Lys-Arg-Arg [Dengue virus, West Nile virus]; 4-phenylphenylacetyl-Lys-Lys-Arg [Dengue virus, West Nile virus]; acetyl-Lys-Arg-Arg [Dengue virus, West Nile virus]; acetyl-Lys-Lys-Arg [Dengue virus, West Nile virus]; benzoyl-Lys-Lys(acetyl)-Arg [Dengue virus, West Nile virus]; benzoyl-Lys-Lys(benzoyl)-Arg [Dengue virus, West Nile virus]; benzoyl-Lys-Lys(benzyl)-Arg [Dengue virus, West Nile virus]; benzoyl-Lys-Lys(p-anisoyl)-Arg [Dengue virus, West Nile virus]; benzoyl-Lys-Lys-Arg [Dengue virus, West Nile virus]; benzoyl-Nle-Lys-Arg-Arg [Dengue virus, West Nile virus]; cinnamoyl-Lys-Arg-Arg [Dengue virus, West Nile virus]; cyclopropionyl-Lys-Lys-Arg [Dengue virus, West Nile virus]; phenylacetyl-Lys-Arg-Arg [Dengue virus, West Nile virus]; phenylacetyl-Lys-Lys-Arg [Dengue virus, West Nile virus]; phenylpropionyl-Lys-Arg-Arg [Dengue virus, West Nile virus]; propionyl-Lys-Arg-Arg [Dengue virus, West Nile virus]; propionyl-Lys-Lys-Arg [Dengue virus, West Nile virus]; trifluoroacetyl-Lys-Lys-Arg [Dengue virus, West Nile virus]
IC50: 0.000056 mM for 4-phenylphenylacetyl-Lys-Lys-Arg (pH 8.5, 20°C) [West Nile virus]; 0.00038 mM for cyclopropionyl-Lys-Lys-Arg (pH 8.5, 20°C) [West Nile virus]; 0.00039 mM for phenylacetyl-Lys-Arg-Arg (pH 8.5, 20°C) [West Nile virus]; 0.00042 mM for benzoyl-Lys-Lys-Arg (pH 8.5, 20°C) [West Nile virus]; 0.0007 mM for phenylacetyl-Lys-Lys-Arg (pH 8.5, 20°C) [West Nile virus]; 0.00085 mM for propionyl-Lys-Lys-Arg (pH 8.5, 20°C) [West Nile virus]; 0.00097 mM for acetyl-Lys-Lys-Arg (pH 8.5, 20°C) [West Nile virus]; 0.00099 mM for 4-phenylphenylacetyl-Lys-Arg-Arg (pH 8.5, 20°C) [West Nile virus]; 0.0014 mM for cinnamoyl-Lys-Arg-Arg (pH 8.5, 20°C) [West Nile virus]; 0.0018 mM for 2-naphthoyl-Lys-Arg-Arg (pH 8.5, 20°C) [West Nile virus]; 0.0018 mM for trifluoroacetyl-Lys-Lys-Arg (pH 8.5, 20°C) [West Nile virus]; 0.0019 mM for 4-aminophenylacetyl-Lys-Arg-Arg (pH 8.5, 20°C) [West Nile virus]; 0.0024 mM for acetyl-Lys-Arg-Arg (pH 8.5, 20°C) [West Nile virus]; 0.0026 mM for benzoyl-Nle-Lys-Arg-Arg (pH 8.5, 20°C) [West Nile virus]; 0.0067 mM for phenylacetyl-Lys-Arg-Arg (pH 8.5, 20°C) [Dengue virus]; 0.0083 mM for benzoyl-Lys-Lys(p-anisoyl)-Arg (pH 8.5, 20°C) [West Nile virus]; 0.0085 mM for propionyl-Lys-Arg-Arg (pH 8.5, 20°C) [West Nile virus]; 0.0095 mM for benzoyl-Nle-Lys-Arg-Arg (pH 8.5, 20°C) [Dengue virus]; 0.0112 mM for 4-aminophenylacetyl-Lys-Arg-Arg (pH 8.5, 20°C) [Dengue virus]; 0.0122 mM for 4-phenylphenylacetyl-Lys-Lys-Arg (pH 8.5, 20°C) [Dengue virus]; 0.0158 mM for cinnamoyl-Lys-Arg-Arg (pH 8.5, 20°C) [Dengue virus]; 0.0197 mM for phenylpropionyl-Lys-Arg-Arg (pH 8.5, 20°C) [West Nile virus]; 0.0224 mM for 4-aminobenzoyl-Lys-Arg-Arg (pH 8.5, 20°C) [West Nile virus]; 0.0234 mM for 4-phenylphenylacetyl-Lys-Arg-Arg (pH 8.5, 20°C) [Dengue virus]; 0.0242 mM for benzoyl-Lys-Lys(benzyl)-Arg (pH 8.5, 20°C) [West Nile virus]; 0.0267 mM for 2-naphthoyl-Lys-Arg-Arg (pH 8.5, 20°C) [Dengue virus]; 0.033 mM for benzoyl-Lys-Lys(benzoyl)-Arg (pH 8.5, 20°C) [West Nile virus]; 0.0335 mM for 4-aminobenzoyl-Lys-Lys-Arg (pH 8.5, 20°C) [West Nile virus]; 0.058 mM for acetyl-Lys-Arg-Arg (pH 8.5, 20°C) [Dengue virus]; 0.112 mM for benzoyl-Lys-Lys(acetyl)-Arg (pH 8.5, 20°C) [West Nile virus]; 0.115 mM for acetyl-Lys-Lys-Arg (pH 8.5, 20°C) [Dengue virus]; 0.127 mM for benzoyl-Lys-Lys-Arg (pH 8.5, 20°C) [Dengue virus]; 0.167 mM for phenylacetyl-Lys-Lys-Arg (pH 8.5, 20°C) [Dengue virus]; 0.172 mM for cyclopropionyl-Lys-Lys-Arg (pH 8.5, 20°C) [Dengue virus]; 0.201 mM for 4-aminobenzoyl-Lys-Arg-Arg (pH 8.5, 20°C) [Dengue virus]; 0.218 mM for propionyl-Lys-Arg-Arg (pH 8.5, 20°C) [Dengue virus]; 0.274 mM for trifluoroacetyl-Lys-Lys-Arg (pH 8.5, 20°C) [Dengue virus]; 0.3 mM for phenylpropionyl-Lys-Arg-Arg (pH 8.5, 20°C, value above) [Dengue virus]; 0.3 mM for 4-aminobenzoyl-Lys-Lys-Arg (pH 8.5, 20°C, value above) [Dengue virus]; 0.3 mM for propionyl-Lys-Lys-Arg (pH 8.5, 20°C, value above) [Dengue virus]; 0.3 mM for benzoyl-Lys-Lys(acetyl)-Arg (pH 8.5, 20°C, value above) [Dengue virus]; 0.3 mM for benzoyl-Lys-Lys(benzoyl)-Arg (pH 8.5, 20°C, value above) [Dengue virus]; 0.3 mM for benzoyl-Lys-Lys(p-anisoyl)-Arg (pH 8.5, 20°C, value above) [Dengue virus]; 0.3 mM for benzoyl-Lys-Lys(benzyl)-Arg (pH 8.5, 20°C, value above) [Dengue virus]
pH optimum: 8.5 (assay at) [Dengue virus, West Nile virus]
Temperature optimum: 20 °C (assay at) [Dengue virus, West Nile virus]
Names used: NS3 proteinase [Dengue virus, West Nile virus]